# OGFOD1 (2-oxoglutarate and iron dependent oxygenase domain containing 1)

Organism: Homo sapiens
Source: PhosphoSitePlus regulatory sites

Modified sites with a known effect (1):
- S256 phosphorylation: FEPPIPRsPHIPQDH | process: carcinogenesis, induced; cell motility, induced; cell growth, induced; transcription, induced | PMID 34298635

Protein type: EC 1.14.11.-; Oxidoreductase
UniProt: Q8N543
